Regulog: LexA - Enterobacteriales
Species: Enterobacteriales
Database: RegPrecise 3
Biological process: SOS response
Effector: DNA damage
Regulator family: LexA
Regulator type: Transcription factor
Regulation mode: repressor
Genomes: Salmonella typhimurium LT2 (32 genes); Yersinia pestis KIM (17 genes); Erwinia carotovora subsp. atroseptica SCRI1043 (17 genes); Photorhabdus luminescens subsp. laumondii TTO1 (16 genes); Klebsiella pneumoniae subsp. pneumoniae MGH 78578 (27 genes); Citrobacter koseri ATCC BAA-895 (22 genes); Serratia proteamaculans 568 (18 genes); Enterobacter sp. 638 (27 genes); Edwardsiella tarda EIB202 (18 genes); Escherichia coli str. K-12 substr. MG1655 (30 genes); Proteus mirabilis HI4320 (20 genes); Erwinia amylovora ATCC 49946 (22 genes)
Most common sites: TACTGTATAAAAAACCAGTT, TCCTGTTAATCCATACAGCA, TAGTGGCTGTTTATACAGTA, TGCTGTTTTTATAAACAATG, AACTGTATATACACCCAGGG, TACTGTATGAGCATACAGTA

Regulated gene orthologs, most conserved first:
- uvrD (ATP-dependent DNA helicase II): 12 of 12 genomes (STM3951, y0389, ECA4179, plu4636, KPN_04312, CKO_00155, Spro_0186, Ent638_3979, ETAE_0126, b3813, PMI3340, EAM_0187)
- recA (Recombinase A): 12 of 12 genomes (STM2829, y0881, ECA3369, plu1249, KPN_03031, CKO_04050, Spro_0841, Ent638_3174, ETAE_2861, b2699, PMI0375, EAM_2640)
- sulA (Cell division inhibitor sulA): 12 of 12 genomes (STM1071, y2734, ECA1752, plu1776, KPN_00987, CKO_02110, Spro_1755, Ent638_1470, ETAE_1269, b0958, PMI0786, EAM_1378)
- dinB (DNA polymerase IV (EC 2.7.7.7)): 12 of 12 genomes (STM0313, y0959, ECA3468, plu1239, KPN_00247, CKO_02960, Spro_0962, Ent638_0762, ETAE_0788, b0231, PMI0362, EAM_0894)
- lexA (LexA repressor): 12 of 12 genomes (STM4237, y0572, ECA0630, plu4374, KPN_04431, CKO_03872, Spro_4460, Ent638_0247, ETAE_0230, b4043, PMI2749, EAM_0264)
- ftsK (DNA translocase FtsK): 12 of 12 genomes (STM0960, y2800, ECA2647, plu1601, KPN_00922, CKO_02181, Spro_1683, Ent638_1414, ETAE_2199, b0890, PMI0697, EAM_1329)
- ydjM (membrane-bound metal-dependent hydrolase): 12 of 12 genomes (STM1321, y1879, ECA2409, plu2679, KPN_01239, CKO_01754, Spro_2124, Ent638_1715, ETAE_1569, b1728, PMI1020, EAM_1619)
- recN (DNA repair protein RecN): 12 of 12 genomes (STM2684, y3075, ECA0840, plu3374, KPN_02938, CKO_03938, Spro_3686, Ent638_3096, ETAE_2737, b2616, PMI1902, EAM_2529)
- uvrB (Excinuclease ABC subunit B): 12 of 12 genomes (STM0798, y3026, ECA2820, plu1491, KPN_00804, CKO_02348, Spro_1317, Ent638_1271, ETAE_2547, b0779, PMI0607, EAM_1216)
- dinI (DNA damage-inducible protein): 12 of 12 genomes (STM1162, y1747, ECA1786, plu1815, KPN_01073, CKO_02002, Spro_1895, Ent638_1575, ETAE_2072, b1061, PMI1958, EAM_1429)
- ruvA (Holliday junction helicase subunit A): 12 of 12 genomes (STM1895, y2253, ECA2492, plu2111, KPN_02376, CKO_01099, Spro_2777, Ent638_2430, ETAE_1439, b1861, PMI1115, EAM_2004)
- ssb (single-strand binding protein): 12 of 12 genomes (STM4256, y0582, ECA3690, plu4349, KPN_04446, CKO_03842, Spro_4439, Ent638_0262, ETAE_3183, b4059, PMI2747, EAM_0308)
- uvrA (excinuclease ABC subunit A): 12 of 12 genomes (STM4254, y0580, ECA3689, plu4350, KPN_04445, CKO_03843, Spro_4440, Ent638_0261, ETAE_3184, b4058, PMI2746, EAM_0307)
- ruvB (Holliday junction DNA helicase B): 11 of 12 genomes (STM1894, y2252, ECA2491, plu2112, KPN_02375, Spro_2776, Ent638_2429, ETAE_1440, b1860, PMI1116, EAM_2003)
- rmuC (DNA recombination protein RmuC): 10 of 12 genomes (STM3969, y0448, ECA0195, plu4414, KPN_04328, CKO_00174, Spro_0247, Ent638_3961, ETAE_0146, EAM_0201)
- yebG (SOS regulon DNA damage-inducible protein): 9 of 12 genomes (STM1882, y2530, KPN_02363, CKO_01118, Spro_2803, Ent638_1887, ETAE_1833, b1848, EAM_1993)
- recX (regulatory protein RecX): 8 of 12 genomes (STM2828, y0882, ECA3368, KPN_03030, Spro_0842, Ent638_3173, ETAE_2860, b2698)
- dinF (DNA-damage-inducible SOS response protein): 6 of 12 genomes (STM4238, KPN_04432, Ent638_0248, ETAE_0231, b4044, EAM_0265)
- dinG (ATP-dependent helicase DinG/Rad3): 6 of 12 genomes (STM0821, KPN_00831, CKO_02329, Ent638_1289, b0799, EAM_1250)
- polB (DNA polymerase II (EC 2.7.7.7)): 6 of 12 genomes (STM0097, KPN_00059, CKO_03322, Ent638_0607, b0060, EAM_0673)
- umuD (DNA polymerase V, subunit UmuD): 6 of 12 genomes (STM1998, KPN_01438, CKO_01842, Ent638_2213, b1183, PMI2484)
- umuC (DNA polymerase V, subunit UmuC): 6 of 12 genomes (STM1997, KPN_01439, CKO_01841, Ent638_2212, b1184, PMI2485)
- cho (endonuclease of nucleotide excision repair): 5 of 12 genomes (STM1309, KPN_01227, Ent638_1703, b1741, EAM_1613)
- sbmC (DNA gyrase inhibitor): 5 of 12 genomes (STM2061, KPN_02467, CKO_00775, Ent638_2577, b2009)
- tag (DNA-3-methyladenine glycosylase I): 4 of 12 genomes (ECA0082, plu0292, Spro_0064, PMI2853)
- samA (UV protection protein): 2 of 12 genomes (PSLT055, EAM_P216)
- samB (UV protection protein): 2 of 12 genomes (PSLT054, EAM_P215)
- yjiW (LexA regulated, putative SOS response): 2 of 12 genomes (STM4523, b4347)
- yafH (Acyl-CoA dehydrogenase, short-chain specific (EC 1.3.99.2)): 2 of 12 genomes (STM0309, b0221)
- ygjF (DNA glycosylase, G/U mismatch specific): 2 of 12 genomes (KPN_03475, b3068)
- mug (DNA glycosylase, G/U mismatch specific): 1 of 12 genomes (STM3212)
- impA (ImpA-like protein; UV protection): 1 of 12 genomes (KPN_pKPN5p08226)
- tisB (lexA-regulated toxic peptide): 1 of 12 genomes (b4618)
- dinD (DNA-damage-inducible protein): 1 of 12 genomes (b3645)
- dinQ (Damage inducible, function unknown): 1 of 12 genomes (b4613)
- ybfE (LexA regulated protein): 1 of 12 genomes (b0685)
